Left side:
- N-(9Z-octadecenoyl)glycine [N-oleoylglycinate]: CHEBI:133992; formula C20H36NO3, charge -1; SMILES CCCCCCCC/C=C\CCCCCCCC(=O)NCC(=O)[O-]
- O2 [dioxygen]: CHEBI:15379; formula O2, charge 0; SMILES O=O
- 2 x L-ascorbate: CHEBI:38290; formula C6H7O6, charge -1; SMILES O=C1O[C@H]([C@@H](O)CO)C([O-])=C1O
Right side:
- N-(9Z-octadecenoyl)-(2S)-hydroxyglycine [N-(9Z-octadecenoyl)-(2S)-hydroxyglycinate]: CHEBI:142696; formula C20H36NO4, charge -1; SMILES CCCCCCCC/C=C\CCCCCCCC(=O)N[C@@H](O)C(=O)[O-]
- H2O [water]: CHEBI:15377; formula H2O, charge 0; SMILES O
- 2 x monodehydro-L-ascorbate radical [monodehydro-L-ascorbate(1−)]: CHEBI:59513; formula C6H6O6, charge -1; SMILES [O]C1=C([O-])C(=O)O[C@@H]1[C@@H](O)CO
Reaction SMILES (left to right): CCCCCCCC/C=C\CCCCCCCC(=O)NCC(=O)[O-].[H][C@]1([C@@H](O)CO)OC(=O)C(O)=C1[O-].[H][C@]1([C@@H](O)CO)OC(=O)C(O)=C1[O-].O=O>>CCCCCCCC/C=C\CCCCCCCC(=O)N[C@@H](O)C(=O)[O-].[H][C@]1([C@@H](O)CO)OC(=O)C([O-])=C1[O].[H][C@]1([C@@H](O)CO)OC(=O)C([O-])=C1[O].[H]O[H]
Status: approved, chemically balanced.

Enzymes curated in Swiss-Prot (4 proteins, 4 organisms):
- Rattus norvegicus (Rat): Pam, Peptidylglycine alpha-amidating monooxygenase (P14925; experimental; PMID:10079066)
- Bos taurus (Bovine): PAM, Peptidyl-glycine alpha-amidating monooxygenase (P10731; by similarity)
- Homo sapiens (Human): PAM, Peptidyl-glycine alpha-amidating monooxygenase (P19021; by similarity)
- Mus musculus (Mouse): Pam, Peptidyl-glycine alpha-amidating monooxygenase (P97467; by similarity)

Literature: PMID:10079066

These participants make up RHEA:58600: N-(9Z-octadecenoyl)glycine + 2 L-ascorbate + O2 = N-(9Z-octadecenoyl)-(2S)-hydroxyglycine + 2 monodehydro-L-ascorbate radical + H2O
Specific form of: an N-acylglycine + 2 L-ascorbate + O2 = an N-acyl-(2S)-hydroxyglycine + 2 monodehydro-L-ascorbate radical + H2O (RHEA:59296)
